Enzyme: Transferred to 7.4.2.4
EC 3.6.3.52
Class: Hydrolases > Acting on acid anhydrides > Acting on acid anhydrides to catalyse transmembrane movement of substances

Comment:
- Transferred entry: chloroplast protein-transporting ATPase. Now EC 7.4.2.4, chloroplast protein-transporting ATPase

History:
- EC 3.6.3.52 created 2000, deleted 2018
